myot (ZFIN:ZDB-GENE-110411-129)
GO-CAM causal activity model. Organism: Danio rerio.

Annotated activities:
- myot acts causally upstream of or within heart contraction [mutant phenotype: PMID 25866181]
- myot acts causally upstream of or within myofibril assembly [mutant phenotype: PMID 25866181]
- myot acts causally upstream of or within locomotory behavior [mutant phenotype: PMID 25866181]
- myot acts causally upstream of or within skeletal muscle tissue development [mutant phenotype: PMID 25866181]